EC 1.1.1.146: 11beta-hydroxysteroid dehydrogenase (BRENDA) (part 7 of 15)

London, E.; Lala, G.; Berger, R.; Panzenbeck, A.; Kohli, A.A.; Renner, M.; Jackson, A.; Raynor, T.; Loya, K.; Castonguay, T.W. Sucrose access differentially modifies 11beta-hydroxysteroid dehydrogenase-1 and hexose-6-phosphate dehydrogenase message in liver and adipose tissue in rats (2007), J. Nutr., 137, 2616-2621.
Organisms: Rattus norvegicus
Protein: animals with free access to sucrose solution
Source tissue: adipose tissue (sucrose can promote increased 11beta-hydroxysteroid dehydrogenase type 1 and hexose-6-phosphate dehydrogenase message in mesenteric fat while concomitantly decreasing 11beta-dehydroxysteroid dehydrogenase message and increasing hexose-6-phosphate dehydrogenase message in liver); liver (sucrose can promote increased 11beta-hydroxysteroid dehydrogenase type 1 and hexose-6-phosphate dehydrogenase message in mesenteric fat while concomitantly decreasing 11beta-dehydroxysteroid dehydrogenase message and increasing hexose-6-phosphate dehydrogenase message in liver)
Application: medicine (sucrose can promote increased 11beta-hydroxysteroid dehydrogenase type 1 and hexose-6-phosphate dehydrogenase message in mesenteric fat while concomitantly decreasing 11beta-dehydroxysteroid dehydrogenase message and increasing hexose-6-phosphate dehydrogenase message in liver)

Klusonova, P.; Kucka, M.; Ergang, P.; Miksik, I.; Bryndova, J.; Pacha, J. Cloning of chicken 11beta-hydroxysteroid dehydrogenase type 1 and its tissue distribution (2008), J. Steroid Biochem. Mol. Biol., 111, 217-224.
Organisms: Gallus gallus
Protein: type 1 enzyme
Substrates and products: corticosterone + NADP+ <=> 11-dehydrocorticosterone + NADPH; cortisol + NADP+ <=> cortisone + NADPH
Cofactors: NADP+
Source tissue: brain (weak expression); brain (low level of expression, low acitivity); gonad (weak expression); gonad (low level of expression); heart (weak expression); heart (low level of expression, low activity); intestine (high expression); intestine (high level of expression and activity); kidney (high expression); kidney (high level of expression and activity); liver (high expression); liver (high level of expression and activity)
Post-translational modification: glycoprotein (sequence contains one N-linked glycosylation site)
Names used: 11beta-hydroxysteroid dehydrogenase type 1; 11HSD1

Sakumoto, R.; Ito, S.; Okuda, K. Changes in expression of 11beta-hydroxysteroid dehydrogenase type-1, type-2 and glucocorticoid receptor mRNAs in porcine corpus luteum during the estrous cycle (2008), Mol. Reprod. Dev., 75, 925-930.
Organisms: Sus scrofa
Protein: Chinese meishan pig
Source tissue: corpus luteum (expression of mRNA for 11beta-hydroxysteroid dehydrogenase type 1, 11beta-hydroxysteroid dehydrogenase type 2 and for glucocorticoid receptor during the estrous cycle. Level of 11beta-hydroxysteroid dehydrogenase type 1 mRNA is higher at the regressed state than at the other stages, whereas level of 11beta-hydroxysteroid dehydrogenase type 2 mRNA is lower at the regressed stage than at the other stages)
Names used: 11beta-hydroxysteroid dehydrogenase type-1

Munoz, R.; Carvajal, C.; Escalona, A.; Boza, C.; Perez, G.; Ibanez, L.; Fardella, C. 11beta-Hydroxysteroid dehydrogenase type 1 is overexpressed in subcutaneous adipose tissue of morbidly obese patients (2008), Obes. Surg., 19, 764-770.
Organisms: Homo sapiens
Protein: morbidly obese patients
Source tissue: adipose tissue (in morbidly obese patients, 11beta-hydroxysteroid dehydrogenase 1 mRNA levlels are higher in subcutaneous adipose tissue than in visceral adipose tissue. Subcutaneous adipose tissue 11beta-hydroxysteroid dehydrogenase 1 levels increase parallel according to body mass index category. No correlation between subcutaneous adipose tissue or visceral adipose tissue with fasting glucose, total cholesterol, triglycerides, and high-density lipoprotein)
Application: medicine (in morbidly obese patients, 11beta-hydroxysteroid dehydrogenase 1 mRNA levlels are higher in subcutaneous adipose tissue than in visceral adipose tissue. Subcutaneous adipose tissue 11beta-hydroxysteroid dehydrogenase 1 levels increase parallel according to body mass index category. No correlation between subcutaneous adipose tissue or visceral adipose tissue with fasting glucose, total cholesterol, triglycerides, and high-density lipoprotein)

Nashev, L.G.; Chandsawangbhuwana, C.; Balazs, Z.; Atanasov, A.G.; Dick, B.; Frey, F.J.; Baker, M.E.; Odermatt, A. Hexose-6-phosphate dehydrogenase modulates 11beta-hydroxysteroid dehydrogenase type 1-dependent metabolism of 7-keto- and 7beta-hydroxy-neurosteroids (2007), PLoS ONE, 2, e561.
Organisms: Homo sapiens
Substrates and products: 7-ketodehydroepiandrosterone + 2 NADPH + 2 H+ -> 7alpha-hydroxydehydroepiandrosterone + 7beta-hydroxydehydroepiandrosterone + 2 NADP+ (product: formation of alpha- and beta-product in almost equal amounts. In presence of hexose-6-phosphate dehydrogenase, the 7keto-substrate is almost fully metabolized and the 7beta-product is preferentially formed); 7alpha-hydroxydehydroepiandrosterone + NADP+ -> 7beta-hydroxydehydroepiandrosterone + 7-ketodehydroepiandrosterone + NADPH (product: in presence of hexose-6-phosphate dehydrogenase, less substrate is metabolized and accumulation of 7-ketodehydroepiandrosterone is abolished); 7beta-hydroxydehydroepiandrosterone + NADP+ -> 7alpha-hydroxydehydroepiandrosterone + 7-ketodehydroepiandrosterone + NADPH (product: formation of products in almost equal amounts. In presence of hexose-6-phosphate dehydrogenase, less substrate is metabolized and accumulation of 7-ketodehydroepiandrosterone is abolished)
Cofactors: NADP+; NADPH
Crystal structure: analysis of substratebinding by threedimensional modeling. There are favorable interactions between the C7-hydroxyl group of substrate and the catalytic site when the A ring of substrate is oriented towards the interior of the enzyme
Cloning: expression in HEK-293 cell of 11beta-hydroxysteroid dehydrogenase alone or together with hexose-6-phosphate dehydrogenase

Sunak, N.; Green, D.F.; Abeydeera, L.R.; Thurston, L.M.; Michael, A.E. Implication of cortisol and 11beta -hydroxysteroid dehydrogenase enzymes in the development of porcine (Sus scrofa domestica) ovarian follicles and cysts (2007), Reproduction, 133, 1149-1158.
Organisms: Rattus norvegicus, Sus scrofa
Inhibitors (-): follicular fluid (follicular fluid from small antral follicles inhibits the enzyme in kidney homogenates by 50%, follicular fluid from large antral follicles inhibits by 23%, cyst fluid inhibits by 59%. Net cortisol oxidation in granulosa cells decreases by 35-48% when treated with follicular fluid from large antral follicles, and by 45-75% when treated with cyst fluid) [Rattus norvegicus]
Source tissue: cyst (ovarian cyst) [Sus scrofa]; granulosa cell (cortisol oxidation increases threefold with antral follicle diameter, accompanied by threefold increase in 11beta-hydroxysteroid dehydrogenase activity. Neither intact cells nor homogenates display net 11-ketosteroid reductase activities. Intact granulosa cells from ovarian cysts exhibit significantly lower enzyme activities than cells from large antral follicles) [Sus scrofa]; kidney [Rattus norvegicus]; ovarian follicle [Sus scrofa]
Application: medicine (activation of cortisol by 11beta-hydroxysteroid dehydrogenase in granulosa cells increases with follicle development but is significantly decreased in ovarion cysts) [Sus scrofa]; medicine (changes in ovarian cortisol metabolism are accompanied by corresponding changes in the levels of paracrine inhibitors of 11beta-hydroxysteroid dehydrogenase within growing ovarian follicles and cysts) [Rattus norvegicus]

Sharp, V.; Thurston, L.M.; Fowkes, R.C.; Michael, A.E. 11Beta-hydroxysteroid dehydrogenase enzymes in the testis and male reproductive tract of the boar (Sus scrofa domestica) indicate local roles for glucocorticoids in male reproductive physiology (2007), Reproduction, 134, 473-482.
Organisms: Sus scrofa
Natural substrates and products: physiological role of 11beta-hydroxysteroid dehydrogenase in limiting any local actions of glucocorticoids within the reproductive tissues
Substrates and products: cortisol + NADP+ <=> cortisone + NADPH; maximal rates for NADP+-dependent cortisol oxidation are 7.4-28.5fold greater than the Vmax for NADPH-dependent reduction of cortisone, and are comparable with the rates of NAD+-dependent cortisol metabolism
Cofactors: NADP+
KM: 0.000237 mM for cortisol (enzyme from caput epididymidis, cosubstrate NADP+, 37°C, pH not specified in the publication); 0.000254 mM for cortisol (enzyme from testis, cosubstrate NADP+, 37°C, pH not specified in the publication); 0.000433 mM for cortisol (enzyme from bulbourethral gland, cosubstrate NADP+, 37°C, pH not specified in the publication)
Source tissue: bulbourethral gland (pronounced 11beta-hydroxysteroid dehydrogenase activity in presence of NADP+ and NAD+); caput epididymis (pronounced 11beta-hydroxysteroid dehydrogenase activity in presence of NADP+ and NAD+); cauda epididymis (presence of 11beta-hydroxysteroid dehydrogenase mRNA transcripts and protein in all tissues of the reproductive tract examined, but cortison-cortisol interconversion is undetectable in the corpus and cauda epididymides, vas deferens, vesicular and prostate glands); corpus epididymis (presence of 11beta-hydroxysteroid dehydrogenase mRNA transcripts and protein in all tissues of the reproductive tract examined, but cortison-cortisol interconversion is undetectable in the corpus and cauda epididymides, vas deferens, vesicular and prostate glands); prostate gland (presence of 11beta-hydroxysteroid dehydrogenase mRNA transcripts and protein in all tissues of the reproductive tract examined, but cortison-cortisol interconversion is undetectable in the corpus and cauda epididymides, vas deferens, vesicular and prostate glands); testis (pronounced 11beta-hydroxysteroid dehydrogenase activity in presence of NADP+ and NAD+); vas deferens (presence of 11beta-hydroxysteroid dehydrogenase mRNA transcripts and protein in all tissues of the reproductive tract examined, but cortison-cortisol interconversion is undetectable in the corpus and cauda epididymides, vas deferens, vesicular and prostate glands); vesicular gland (presence of 11beta-hydroxysteroid dehydrogenase mRNA transcripts and protein in all tissues of the reproductive tract examined, but cortison-cortisol interconversion is undetectable in the corpus and cauda epididymides, vas deferens, vesicular and prostate glands)
Subunits: x * 32000, isoform 11betaHSD1, SDS-PAGE
Molecular weight: 32000 Da (x * 32000, isoform 11betaHSD1, SDS-PAGE)
Names used: 11betaHSD1; NADP(+)-dependent 11beta-dehydrogenase

Hennebert, O.; Le Mee, S.; Pernelle, C.; Morfin, R. 5Alpha-androstane-3beta,7alpha,17beta-triol and 5alpha-androstane-3beta,7beta,17beta-triol as substrates for the human 11beta-hydroxysteroid dehydrogenase type 1 (2007), Steroids, 72, 855-864.
Organisms: Homo sapiens
Substrates and products: 5alpha-androstane-3beta,7alpha,17beta-triol + NADP+ <=> 5alpha-androstane-3beta,7beta,17beta-triol + NADPH (interconversion of 7alpha to 7beta isoform, ratio Vmax/Km is 2 pmol min-1 microgramm-1/microMol); 5alpha-androstane-3beta,7beta,17beta-triol + NADP+ <=> 5alpha-androstane-3beta,7alpha,17beta-triol + NADP (interconversion of 7beta to 7alpha isoform, ratio Vmax/Km is 0.5 pmol min-1 microgramm-1/microMol); 7-oxo-5alpha-androstane-3beta,17beta-diol + NADPH <=> 5alpha-androstane-3beta,7alpha,17beta-triol + 5alpha-androstane-3beta,7alpha,17beta-triol + NADP+; cortisol + NADP+ <=> cortisone + NADPH
Cofactors: NADP+; NADPH
Inhibitors (-): 7-oxo-5alpha-androstane-3beta,17beta-diol (mixed type inhibition of cortisone reduction); 7-oxo-dehydroepiandrosterone (mixed type inhibition of cortisone reduction); 7-oxo-epiandrosterone (competitive type inhibition of cortisone reduction); 7alpha-hydroxy-dehydroepiandrosterone (competitive type inhibition of cortisol oxidation); 7alpha-hydroxy-epiandrosterone (competitive type inhibition of cortisol oxidation); 7beta-hydroxy-dehydroepiandrosterone (competitive type inhibition of cortisol oxidation); 7beta-hydroxy-epiandrosterone (mixed type inhibition of cortisol oxidation)
KM: 0.0012 mM for 5alpha-androstane-3beta,7alpha,17beta-triol (pH 7.4, 28°C); 0.0044 mM for cortisone (pH 7.4, 28°C); 0.0051 mM for 7-oxo-5alpha-androstane-3beta,17beta-diol (product 5alpha-androstane-3beta,7alpha,17beta-triol, pH 7.4, 28°C); 0.0065 mM for cortisol (pH 7.4, 28°C); 0.0068 mM for 7-oxo-5alpha-androstane-3beta,17beta-diol (product 5alpha-androstane-3beta,7beta,17beta-triol, pH 7.4, 28°C); 0.021 mM for 5alpha-androstane-3beta,7beta,17beta-triol (pH 7.4, 28°C)
Cloning: expression in Saccharomyces cerevisiae

Czegle, I.; Margittai, E.; Senesi, S.; Benedetti, A.; Banhegyi, G. Different expression and distribution of 11beta-hydroxysteroid dehydrogenase type 1 in obese and lean animal models of type 2 diabetes (2008), Acta Physiol. Hung., 95, 419-424.
Organisms: Rattus norvegicus
Substrates and products: cortisol + NADP+ -> cortisone + NADPH
Cofactors: NADPH (dependent on)
Localisation: microsome
Source tissue: adipose tissue (the activity of 11beta-HSD1 is increased in adipose tissue of obese Zucker rats); liver (the activity of 11beta-HSD1 is decreased in the liver of obese Zucker rats)
Molecular weight: 32000 Da (SDS-PAGE)
Names used: 11beta-HSD1; 11beta-hydroxysteroid dehydrogenase type 1

Hong, D.; Li, X.W.; Lian, Q.Q.; Lamba, P.; Bernard, D.J.; Hardy, D.O.; Chen, H.X.; Ge, R.S. Mono-(2-ethylhexyl) phthalate (MEHP) regulates glucocorticoid metabolism through 11beta-hydroxysteroid dehydrogenase 2 in murine gonadotrope cells (2009), Biochem. Biophys. Res. Commun., 389, 305-309.
Organisms: Mus musculus
Natural substrates and products: corticosterone + NADP+ => 11-dehydrocorticosterone + NADPH
Substrates and products: corticosterone + NADP+ <=> 11-dehydrocorticosterone + NADPH (11beta-HSD1)
Cofactors: NADP+ (preferred cofactor of 11beta-HSD1)
Source tissue: kidney; liver; 11beta-HSD2, but not 11beta-HSD1, is strongly expressed in LbetaT2 cells; LbetaT2 cell of 11beta-HSD2, but not 11beta-HSD1, is strongly expressed in LbetaT2 cells; testis
Molecular weight: 34000 Da (11beta-HSD1, SDS-PAGE)
Names used: 11-beta-HSD1 (oxidase) NADP+; 11beta-HSD1; 11beta-hydroxysteroid dehydrogenase 1

Lee, H.Y.; Acosta, T.J.; Skarzynski, D.J.; Okuda, K. Prostaglandin F2alpha stimulates 11beta-hydroxysteroid dehydrogenase 1 enzyme bioactivity and protein expression in bovine endometrial stromal cells (2009), Biol. Reprod., 80, 657-664.
Organisms: Bos taurus
Substrates and products: cortisol + NADP+ -> cortisone + NADPH
Cofactors: NADP+
Activators (+): the conversion rate of cortisone to cortisol is significantly stimulated by 0.001 and 0.01 mM prostaglandin F2alpha, but not by prostaglandin E2. Although prostaglandin F2alpha (0.001 mM) does not affect the expression of HSD11B in cultured stromal cells, it significantly stimulates the protein expression of HSD11B. Cycloheximide abolishes the stimulatory effect of prostaglandin F2alpha on HSD11B protein expression in endometrial stromal cells, indicating that prostaglandin F2alpha increases HSD11B1 protein expression by stimulating a posttranscriptional process rather than a transcriptional mechanism.
Inhibitors (-): indomethacin (significant inhibition at 0.01 mM, the inhibitory effect of indomethacin on HSD11B bioactivity is abolished by 0.001 mM prostaglandin F2alpha, but not by prostaglandin E2)
Source tissue: endometrial stromal cell; uterine endometrium
Molecular weight: 32000 Da (SDS-PAGE)
Names used: 11beta-hydroxysteroid dehydrogenase 1; HSD11B

Rew, Y.; McMinn, D.L.; Wang, Z.; He, X.; Hungate, R.W.; Jaen, J.C.; Sudom, A.; Sun, D.; Tu, H.; Ursu, S.; Villemure, E.; Walker, N.P.; Yan, X.; Ye, Q.; Powers, J.P. Discovery and optimization of piperidyl benzamide derivatives as a novel class of 11beta-HSD1 inhibitors (2009), Bioorg. Med. Chem. Lett., 19, 1797-1801.
Organisms: Homo sapiens
Protein: HSD11B1 (P28845)
Inhibitors (-): N-cyclopropyl-N-(trans-4-pyridin-3-ylcyclohexyl)-4-[(1S)-2,2,2-trifluoro-1-hydroxy-1-methylethyl]benzamide (potent 11beta-HSD1 inhibitor); N-[1-[(1-carbamoylcyclopropyl)methyl]piperidin-4-yl]-N-cyclopropyl-4-[(1S)-2,2,2-trifluoro-1-hydroxy-1-methylethyl]benzamide; N-[1-[(1-cyanocyclopropyl)methyl]piperidin-4-yl]-N-cyclopropyl-4-[(1S)-2,2,2-trifluoro-1-hydroxy-1-methylethyl]benzamide; N-[4-(2-amino-2-oxoethyl)cyclohexyl]-N-cyclopropyl-4-[(1S)-2,2,2-trifluoro-1-hydroxy-1-methylethyl]benzamide; N-[cis-4-(2-cyano-2-methylpropyl)cyclohexyl]-N-cyclopropyl-4-[(1S)-2,2,2-trifluoro-1-hydroxy-1-methylethyl]benzamide; N-[cis-4-(3-cyanopropyl)cyclohexyl]-N-cyclopropyl-4-[(1S)-2,2,2-trifluoro-1-hydroxy-1-methylethyl]benzamide; N-[cis-4-(4-amino-4-oxobutyl)cyclohexyl]-N-cyclopropyl-4-[(1S)-2,2,2-trifluoro-1-hydroxy-1-methylethyl]benzamide; N-[cis-4-(cyanomethyl)cyclohexyl]-N-cyclopropyl-4-[(1S)-2,2,2-trifluoro-1-hydroxy-1-methylethyl]benzamide; N-[trans-4-(2-cyano-2-cyclopropylethyl)cyclohexyl]-N-cyclopropyl-4-[(1S)-2,2,2-trifluoro-1-hydroxy-1-methylethyl]benzamide; N-[trans-4-(2-cyano-2-methylpropyl)cyclohexyl]-N-cyclopropyl-4-[(1S)-2,2,2-trifluoro-1-hydroxy-1-methylethyl]benzamide; N-[trans-4-(3-amino-2,2-dimethyl-3-oxopropyl)cyclohexyl]-N-cyclopropyl-4-[(1S)-2,2,2-trifluoro-1-hydroxy-1-methylethyl]benzamide; N-[trans-4-(3-cyanopropyl)cyclohexyl]-N-cyclopropyl-4-[(1S)-2,2,2-trifluoro-1-hydroxy-1-methylethyl]benzamide; N-[trans-4-(4-amino-4-oxobutyl)cyclohexyl]-N-cyclopropyl-4-[(1S)-2,2,2-trifluoro-1-hydroxy-1-methylethyl]benzamide; N-[trans-4-(cyanomethyl)cyclohexyl]-N-cyclopropyl-4-[(1S)-2,2,2-trifluoro-1-hydroxy-1-methylethyl]benzamide; N-[trans-4-[(1-carbamoylcyclopropyl)methyl]cyclohexyl]-N-cyclopropyl-4-[(1S)-2,2,2-trifluoro-1-hydroxy-1-methylethyl]benzamide
IC50: 0.0000006 mM for N-[trans-4-(2-cyano-2-cyclopropylethyl)cyclohexyl]-N-cyclopropyl-4-[(1S)-2,2,2-trifluoro-1-hydroxy-1-methylethyl]benzamide; 0.0000007 mM for N-[trans-4-(3-cyanopropyl)cyclohexyl]-N-cyclopropyl-4-[(1S)-2,2,2-trifluoro-1-hydroxy-1-methylethyl]benzamide; 0.00000088 mM for N-[trans-4-(2-cyano-2-methylpropyl)cyclohexyl]-N-cyclopropyl-4-[(1S)-2,2,2-trifluoro-1-hydroxy-1-methylethyl]benzamide; 0.0000014 mM for N-cyclopropyl-N-(trans-4-pyridin-3-ylcyclohexyl)-4-[(1S)-2,2,2-trifluoro-1-hydroxy-1-methylethyl]benzamide; 0.0000017 mM for N-[trans-4-[(1-carbamoylcyclopropyl)methyl]cyclohexyl]-N-cyclopropyl-4-[(1S)-2,2,2-trifluoro-1-hydroxy-1-methylethyl]benzamide; 0.000002 mM for N-[cis-4-(2-cyano-2-methylpropyl)cyclohexyl]-N-cyclopropyl-4-[(1S)-2,2,2-trifluoro-1-hydroxy-1-methylethyl]benzamide; 0.0000024 mM for N-[trans-4-(4-amino-4-oxobutyl)cyclohexyl]-N-cyclopropyl-4-[(1S)-2,2,2-trifluoro-1-hydroxy-1-methylethyl]benzamide; 0.0000028 mM for N-[cis-4-(3-cyanopropyl)cyclohexyl]-N-cyclopropyl-4-[(1S)-2,2,2-trifluoro-1-hydroxy-1-methylethyl]benzamide; 0.0000038 mM for N-[trans-4-(3-amino-2,2-dimethyl-3-oxopropyl)cyclohexyl]-N-cyclopropyl-4-[(1S)-2,2,2-trifluoro-1-hydroxy-1-methylethyl]benzamide; 0.0000055 mM for N-[trans-4-(cyanomethyl)cyclohexyl]-N-cyclopropyl-4-[(1S)-2,2,2-trifluoro-1-hydroxy-1-methylethyl]benzamide; 0.0000076 mM for N-[cis-4-(cyanomethyl)cyclohexyl]-N-cyclopropyl-4-[(1S)-2,2,2-trifluoro-1-hydroxy-1-methylethyl]benzamide; 0.000011 mM for N-[cis-4-(4-amino-4-oxobutyl)cyclohexyl]-N-cyclopropyl-4-[(1S)-2,2,2-trifluoro-1-hydroxy-1-methylethyl]benzamide; 0.000011 mM for N-[1-[(1-cyanocyclopropyl)methyl]piperidin-4-yl]-N-cyclopropyl-4-[(1S)-2,2,2-trifluoro-1-hydroxy-1-methylethyl]benzamide; 0.000014 mM for N-[1-[(1-carbamoylcyclopropyl)methyl]piperidin-4-yl]-N-cyclopropyl-4-[(1S)-2,2,2-trifluoro-1-hydroxy-1-methylethyl]benzamide; 0.000036 mM for N-[4-(2-amino-2-oxoethyl)cyclohexyl]-N-cyclopropyl-4-[(1S)-2,2,2-trifluoro-1-hydroxy-1-methylethyl]benzamide
Cloning: expressed in HEK-293 cells
Names used: 11beta-HSD1; 11beta-hydroxysteroid dehydrogenase type 1; HSD1

Roche, D.; Carniato, D.; Leriche, C.; Lepifre, F.; Christmann-Franck, S.; Graedler, U.; Charon, C.; Bozec, S.; Doare, L.; Schmidlin, F.; Lecomte, M.; Valeur, E. Discovery and structure-activity relationships of pentanedioic acid diamides as potent inhibitors of 11beta-hydroxysteroid dehydrogenase type I (2009), Bioorg. Med. Chem. Lett., 19, 2674-2678.
Organisms: Homo sapiens
Protein: HSD11B1 (P28845)
Inhibitors (-): (1-[2-oxo-2-[(pyridin-3-ylmethyl)amino]ethyl]cyclopentyl)acetic acid (11% inhibition at 0.001 mM); (1-[2-[(2,4-dichlorobenzyl)amino]-2-oxoethyl]cyclopentyl)acetic acid (27% inhibition at 0.001 mM); (1-[2-[(2-chloro-4-fluorobenzyl)amino]-2-oxoethyl]cyclopentyl)acetic acid; (1-[2-[(2-chlorobenzyl)amino]-2-oxoethyl]cyclopentyl)acetic acid (22% inhibition at 0.001 mM); (1-[2-[(4-methoxypyridin-3-yl)amino]-2-oxoethyl]cyclopentyl)acetic acid (7% inhibition at 0.001 mM); (1-[2-[(cyclohexylmethyl)amino]-2-oxoethyl]cyclopentyl)acetic acid (7% inhibition at 0.001 mM); (1r,4s)-4-[[5-(cyclopropylamino)-3,3-dimethyl-5-oxopentanoyl]amino]tricyclo[3.3.1.13,7]decane-1-carboxylic acid; 2-(1-[2-oxo-2-[(pyridin-2-ylmethyl)amino]ethyl]cyclopentyl)-N-tricyclo[3.3.1.13,7]dec-2-ylacetamide; 2-(1-[2-[(2-methoxyphenyl)amino]-2-oxoethyl]cyclopentyl)-N-tricyclo[3.3.1.13,7]dec-2-ylacetamide; 2-(1-[2-[(2-methylpropyl)amino]-2-oxoethyl]cyclopentyl)-N-tricyclo[3.3.1.13,7]dec-2-ylacetamide; 2-(1-[2-[(4-fluorobenzyl)amino]-2-oxoethyl]cyclopentyl)-N-tricyclo[3.3.1.13,7]dec-2-ylacetamide; 2-(1-[2-[(4-fluorophenyl)amino]-2-oxoethyl]cyclopentyl)-N-tricyclo[3.3.1.13,7]dec-2-ylacetamide; 2-(1-[2-[(4-methoxyphenyl)amino]-2-oxoethyl]cyclopentyl)-N-tricyclo[3.3.1.13,7]dec-2-ylacetamide; 2-[1-(2-oxo-2-pyrrolidin-1-ylethyl)cyclopentyl]-N-tricyclo[3.3.1.13,7]dec-2-ylacetamide; 2-[1-[2-(4-ethylpiperazin-1-yl)-2-oxoethyl]cyclopentyl]-N-tricyclo[3.3.1.13,7]dec-2-ylacetamide; 2-[1-[2-(benzylamino)-2-oxoethyl]cyclopentyl]-N-tricyclo[3.3.1.13,7]dec-2-ylacetamide; 2-[1-[2-(cyclopropylamino)-2-oxoethyl]cyclohexyl]-N-tricyclo[3.3.1.13,7]dec-2-ylacetamide; 2-[1-[2-(cyclopropylamino)-2-oxoethyl]cyclopentyl]-N-tricyclo[3.3.1.13,7]dec-2-ylacetamide; 3,3-dimethyl-4-(3-pyridin-2-yl-1,2,4-oxadiazol-5-yl)-N-tricyclo[3.3.1.13,7]dec-2-ylbutanamide; 3,3-dimethyl-4-[3-(1-methylethyl)-1,2,4-oxadiazol-5-yl]-N-tricyclo[3.3.1.13,7]dec-2-ylbutanamide; 4-(3-cyclopropyl-1,2,4-oxadiazol-5-yl)-3,3-dimethyl-N-tricyclo[3.3.1.13,7]dec-2-ylbutanamide; 4-[3-(4-chlorophenyl)-1,2,4-oxadiazol-5-yl]-3,3-dimethyl-N-tricyclo[3.3.1.13,7]dec-2-ylbutanamide; N-cyclopropyl-3,3-dimethyl-N'-tricyclo[3.3.1.13,7]dec-2-ylpentanediamide; N-cyclopropyl-N'-tricyclo[3.3.1.13,7]dec-2-ylpentanediamide; N-cyclopropyl-N'-[(2R)-1-hydroxytricyclo[3.3.1.13,7]dec-2-yl]-3,3-dimethylpentanediamide; N-cyclopropyl-N'-[(2r,5s)-5-hydroxytricyclo[3.3.1.13,7]dec-2-yl]-3,3-dimethylpentanediamide; N-[(2s,5r)-5-carbamoyltricyclo[3.3.1.13,7]dec-2-yl]-N'-cyclopropyl-3,3-dimethylpentanediamide; [1-[2-(cyclohexylamino)-2-oxoethyl]cyclopentyl]acetic acid (13% inhibition at 0.001 mM); [1-[2-(octahydroisoquinolin-2(1H)-yl)-2-oxoethyl]cyclopentyl]acetic acid (34% inhibition at 0.001 mM); [1-[2-oxo-2-(tricyclo[3.3.1.13,7]dec-1-ylamino)ethyl]cyclopentyl]acetic acid (8% inhibition at 0.001 mM); [1-[2-oxo-2-(tricyclo[3.3.1.13,7]dec-2-ylamino)ethyl]cyclopentyl]acetic acid
IC50: 0.000008 mM for 3,3-dimethyl-4-[3-(1-methylethyl)-1,2,4-oxadiazol-5-yl]-N-tricyclo[3.3.1.13,7]dec-2-ylbutanamide (in 30 mM HEPES buffer, pH 7.4, at 37°C); 0.000008 mM for N-[(2s,5r)-5-carbamoyltricyclo[3.3.1.13,7]dec-2-yl]-N'-cyclopropyl-3,3-dimethylpentanediamide (in 30 mM HEPES buffer, pH 7.4, at 37°C); 0.000008 mM for N-cyclopropyl-N'-[(2r,5s)-5-hydroxytricyclo[3.3.1.13,7]dec-2-yl]-3,3-dimethylpentanediamide (in 30 mM HEPES buffer, pH 7.4, at 37°C); 0.000009 mM for 2-(1-[2-[(2-methoxyphenyl)amino]-2-oxoethyl]cyclopentyl)-N-tricyclo[3.3.1.13,7]dec-2-ylacetamide (in 30 mM HEPES buffer, pH 7.4, at 37°C); 0.000009 mM for 2-(1-[2-[(2-methylpropyl)amino]-2-oxoethyl]cyclopentyl)-N-tricyclo[3.3.1.13,7]dec-2-ylacetamide (in 30 mM HEPES buffer, pH 7.4, at 37°C); 0.000012 mM for 4-(3-cyclopropyl-1,2,4-oxadiazol-5-yl)-3,3-dimethyl-N-tricyclo[3.3.1.13,7]dec-2-ylbutanamide (in 30 mM HEPES buffer, pH 7.4, at 37°C); 0.000016 mM for 2-(1-[2-oxo-2-[(pyridin-2-ylmethyl)amino]ethyl]cyclopentyl)-N-tricyclo[3.3.1.13,7]dec-2-ylacetamide (in 30 mM HEPES buffer, pH 7.4, at 37°C); 0.000017 mM for 2-(1-[2-[(4-fluorophenyl)amino]-2-oxoethyl]cyclopentyl)-N-tricyclo[3.3.1.13,7]dec-2-ylacetamide (in 30 mM HEPES buffer, pH 7.4, at 37°C); 0.000018 mM for 2-(1-[2-[(4-fluorobenzyl)amino]-2-oxoethyl]cyclopentyl)-N-tricyclo[3.3.1.13,7]dec-2-ylacetamide (in 30 mM HEPES buffer, pH 7.4, at 37°C); 0.000019 mM for 2-[1-[2-(benzylamino)-2-oxoethyl]cyclopentyl]-N-tricyclo[3.3.1.13,7]dec-2-ylacetamide (in 30 mM HEPES buffer, pH 7.4, at 37°C); 0.000048 mM for 2-(1-[2-[(4-methoxyphenyl)amino]-2-oxoethyl]cyclopentyl)-N-tricyclo[3.3.1.13,7]dec-2-ylacetamide (in 30 mM HEPES buffer, pH 7.4, at 37°C); 0.000048 mM for 2-[1-(2-oxo-2-pyrrolidin-1-ylethyl)cyclopentyl]-N-tricyclo[3.3.1.13,7]dec-2-ylacetamide (in 30 mM HEPES buffer, pH 7.4, at 37°C); 0.000057 mM for 3,3-dimethyl-4-(3-pyridin-2-yl-1,2,4-oxadiazol-5-yl)-N-tricyclo[3.3.1.13,7]dec-2-ylbutanamide (in 30 mM HEPES buffer, pH 7.4, at 37°C); 0.00006 mM for 2-[1-[2-(cyclopropylamino)-2-oxoethyl]cyclopentyl]-N-tricyclo[3.3.1.13,7]dec-2-ylacetamide (in 30 mM HEPES buffer, pH 7.4, at 37°C); 0.00015 mM for N-cyclopropyl-3,3-dimethyl-N'-tricyclo[3.3.1.13,7]dec-2-ylpentanediamide (in 30 mM HEPES buffer, pH 7.4, at 37°C); 0.00016 mM for 2-[1-[2-(4-ethylpiperazin-1-yl)-2-oxoethyl]cyclopentyl]-N-tricyclo[3.3.1.13,7]dec-2-ylacetamide (in 30 mM HEPES buffer, pH 7.4, at 37°C); 0.0002 mM for 4-[3-(4-chlorophenyl)-1,2,4-oxadiazol-5-yl]-3,3-dimethyl-N-tricyclo[3.3.1.13,7]dec-2-ylbutanamide (in 30 mM HEPES buffer, pH 7.4, at 37°C); 0.00034 mM for 2-[1-[2-(cyclopropylamino)-2-oxoethyl]cyclohexyl]-N-tricyclo[3.3.1.13,7]dec-2-ylacetamide (in 30 mM HEPES buffer, pH 7.4, at 37°C); 0.00055 mM for N-cyclopropyl-N'-[(2R)-1-hydroxytricyclo[3.3.1.13,7]dec-2-yl]-3,3-dimethylpentanediamide (in 30 mM HEPES buffer, pH 7.4, at 37°C); 0.001 mM for N-cyclopropyl-N'-tricyclo[3.3.1.13,7]dec-2-ylpentanediamide (IC50 above 0.001 mM, in 30 mM HEPES buffer, pH 7.4, at 37°C); 0.001 mM for (1r,4s)-4-[[5-(cyclopropylamino)-3,3-dimethyl-5-oxopentanoyl]amino]tricyclo[3.3.1.13,7]decane-1-carboxylic acid (IC50 above 0.001 mM, in 30 mM HEPES buffer, pH 7.4, at 37°C); 0.0012 mM for (1-[2-[(2-chloro-4-fluorobenzyl)amino]-2-oxoethyl]cyclopentyl)acetic acid; 0.0018 mM for [1-[2-oxo-2-(tricyclo[3.3.1.13,7]dec-2-ylamino)ethyl]cyclopentyl]acetic acid (in 30 mM HEPES buffer, pH 7.4, at 37°C)
Names used: 11beta-HSD; 11beta-hydroxysteroid dehydrogenase type I

Lepifre, F.; Christmann-Franck, S.; Roche, D.; Leriche, C.; Carniato, D.; Charon, C.; Bozec, S.; Doare, L.; Schmidlin, F.; Lecomte, M.; Valeur, E. Discovery and structure-guided drug design of inhibitors of 11beta-hydroxysteroid-dehydrogenase type I based on a spiro-carboxamide scaffold (2009), Bioorg. Med. Chem. Lett., 19, 3682-3685.
Organisms: Homo sapiens
Protein: HSD11B1 (P28845)
Inhibitors (-): 1'-[[1-(4-chlorophenyl)cyclopropyl]carbonyl]-2,3-dihydrospiro[indene-1,3'-piperidine]; 1'-[[1-(4-chlorophenyl)cyclopropyl]carbonyl]-2,3-dihydrospiro[indene-1,3'-pyrrolidine]; 1'-[[1-(4-chlorophenyl)cyclopropyl]carbonyl]-3,4-dihydro-2H-spiro[naphthalene-1,3'-pyrrolidine]; 1'-[[1-(4-chlorophenyl)cyclopropyl]carbonyl]spiro[indene-1,4'-piperidine]; 2-(2-methyl-2-phenylpropanoyl)-2-azaspiro[4.5]decane; 2-[(1-phenylcyclopropyl)carbonyl]-2-azaspiro[4.5]decane; 2-[(1-pyridin-2-ylcyclopropyl)carbonyl]-2-azaspiro[4.5]decane; 2-[(1-pyridin-4-ylcyclopropyl)carbonyl]-2-azaspiro[4.5]decane; 2-[(4-chlorophenyl)acetyl]-2-azaspiro[4.5]decane; 2-[(4-fluorophenyl)acetyl]-2-azaspiro[4.5]decane; 2-[[1-(4-chlorophenyl)cyclopropyl]carbonyl]-2-azaspiro[4.5]decane; 2-[[1-(4-fluorophenyl)cyclopropyl]carbonyl]-2-azaspiro[4.5]decane; 6-fluoro-4'-[(1-phenylcyclopropyl)methyl]spiro[chromene-2,1'-cyclohexan]-4(3H)-one
IC50: 0.0000005 mM for 2-[(1-phenylcyclopropyl)carbonyl]-2-azaspiro[4.5]decane (in 30 mM HEPES buffer, pH 7.4, at 37°C); 0.0000015 mM for 2-(2-methyl-2-phenylpropanoyl)-2-azaspiro[4.5]decane (in 30 mM HEPES buffer, pH 7.4, at 37°C); 0.000003 mM for 2-[[1-(4-fluorophenyl)cyclopropyl]carbonyl]-2-azaspiro[4.5]decane (in 30 mM HEPES buffer, pH 7.4, at 37°C); 0.000006 mM for 2-[[1-(4-chlorophenyl)cyclopropyl]carbonyl]-2-azaspiro[4.5]decane (in 30 mM HEPES buffer, pH 7.4, at 37°C); 0.000022 mM for 1'-[[1-(4-chlorophenyl)cyclopropyl]carbonyl]-3,4-dihydro-2H-spiro[naphthalene-1,3'-pyrrolidine] (in 30 mM HEPES buffer, pH 7.4, at 37°C); 0.000025 mM for 1'-[[1-(4-chlorophenyl)cyclopropyl]carbonyl]-2,3-dihydrospiro[indene-1,3'-pyrrolidine] (in 30 mM HEPES buffer, pH 7.4, at 37°C); 0.000092 mM for 2-[(1-pyridin-2-ylcyclopropyl)carbonyl]-2-azaspiro[4.5]decane (in 30 mM HEPES buffer, pH 7.4, at 37°C); 0.000094 mM for 1'-[[1-(4-chlorophenyl)cyclopropyl]carbonyl]-2,3-dihydrospiro[indene-1,3'-piperidine] (in 30 mM HEPES buffer, pH 7.4, at 37°C); 0.000252 mM for 2-[(1-pyridin-4-ylcyclopropyl)carbonyl]-2-azaspiro[4.5]decane (in 30 mM HEPES buffer, pH 7.4, at 37°C); 0.00045 mM for 2-[(4-chlorophenyl)acetyl]-2-azaspiro[4.5]decane (in 30 mM HEPES buffer, pH 7.4, at 37°C); 0.00141 mM for 2-[(4-fluorophenyl)acetyl]-2-azaspiro[4.5]decane (in 30 mM HEPES buffer, pH 7.4, at 37°C); 0.0021 mM for 1'-[[1-(4-chlorophenyl)cyclopropyl]carbonyl]spiro[indene-1,4'-piperidine] (in 30 mM HEPES buffer, pH 7.4, at 37°C); 0.0025 mM for 6-fluoro-4'-[(1-phenylcyclopropyl)methyl]spiro[chromene-2,1'-cyclohexan]-4(3H)-one (in 30 mM HEPES buffer, pH 7.4, at 37°C)
Names used: 11beta-HSD1; 11beta-hydroxysteroid-dehydrogenase type I

Tu, H.; Powers, J.P.; Liu, J.; Ursu, S.; Sudom, A.; Yan, X.; Xu, H.; Meininger, D.; Degraffenreid, M.; He, X.; Jaen, J.C.; Sun, D.; Labelle, M.; Yamamoto, H.; Shan, B.; Walker, N.P.; Wang, Z. Distinctive molecular inhibition mechanisms for selective inhibitors of human 11beta-hydroxysteroid dehydrogenase type 1 (2008), Bioorg. Med. Chem., 16, 8922-8931.
Organisms: Homo sapiens
Protein: HSD11B1 (P28845)
Substrates and products: cortisone + NADPH + H+ <=> cortisol + NADP+
Cofactors: NADPH
Inhibitors (-): 1-(((R)-3-methyl-4-(4-((S)-1,1,1-trifluoro-2-hydroxypropan-2-yl)phenylsulfonyl)-piperazin-1-yl)methyl)-cyclopropanecarboxamide (substrate competitive inhibitor, specific for 11beta-hydroxysteroid dehydrogenase type 1); 3-(1-(4-fluorophenyl)cyclopropyl)-4-isopropyl-5-(4-(trifluoromethoxy)phenyl)-4H-1,2,4-triazole (mixed-type inhibitor, specific for 11beta-hydroxysteroid dehydrogenase type 1); carbenoxolone (specific for 11beta-hydroxysteroid dehydrogenase type 1)
IC50: 0.0000012 mM for 1-(((R)-3-methyl-4-(4-((S)-1,1,1-trifluoro-2-hydroxypropan-2-yl)phenylsulfonyl)-piperazin-1-yl)methyl)-cyclopropanecarboxamide (in PBS buffer, at 37°C); 0.0000016 mM for 3-(1-(4-fluorophenyl)cyclopropyl)-4-isopropyl-5-(4-(trifluoromethoxy)phenyl)-4H-1,2,4-triazole (in PBS buffer, at 37°C)
Crystal structure: sitting drop vapour diffusion method, using 16-18% (w/v) PEG3350 and 0.1 M MES buffer (pH 6.2-6.4)
Cloning: expressed in in Hi5 cells via a baculovirus protein expression system and in Escherichia coli Rosetta1(DE3) cells
Purification: purified in the presence of CHAPS by Ni+-NTA column chromatography and Superdex 200 gel filtration
Application: medicine (inhibiting 11beta-HSD1 activity signifies a promising therapeutic strategy in the treatment of type 2 diabetes and related diseases)
Names used: 11beta-HSD1; 11beta-hydroxysteroid dehydrogenase type 1

Saiah, E. The role of 11beta-hydroxysteroid dehydrogenase in metabolic disease and therapeutic potential of 11beta-HSD1 inhibitors (2008), Curr. Med. Chem., 15, 642-649.
Organisms: Homo sapiens, Mus musculus
Substrates and products: cortisone + NADPH + H+ -> cortisol + NADP+ [Mus musculus, Homo sapiens]
Cofactors: NADPH [Mus musculus, Homo sapiens]
Inhibitors (-): (1S,3R,4R,7S)-4-[[2-(4-methoxyphenoxy)-2-methylpropanoyl]amino]tricyclo[3.3.1.13,7]decane-1-carboxamide [Homo sapiens, Mus musculus]; (3R,4R,7S)-4-[[(1-[4-[5-(trifluoromethyl)pyridin-2-yl]piperazin-1-yl]cyclopropyl)carbonyl]amino]tricyclo[3.3.1.13,7]decane-1-carboxamide [Homo sapiens, Mus musculus]; (3R,4R,7S)-4-[[(1-[4-[5-(trifluoromethyl)pyridin-2-yl]piperazin-1-yl]cyclopropyl)carbonyl]amino]tricyclo[3.3.1.13,7]decane-1-carboxylic acid [Homo sapiens, Mus musculus]; (3R,4R,7S)-4-[[2-(4-chlorophenoxy)-2-methylpropanoyl]amino]tricyclo[3.3.1.13,7]decane-1-carboxamide [Homo sapiens, Mus musculus]; (5R)-2-[[(1S)-1-(2-fluorophenyl)ethyl]amino]-5-methyl-5-(trifluoromethyl)-1,3-thiazol-4(5H)-one [Homo sapiens, Mus musculus]; 1-(3-methoxyphenyl)-2-(phenylsulfonyl)ethanone [Homo sapiens, Mus musculus]; 1-[(1R,2R,7S)-5-[(aminooxy)methyl]tricyclo[3.3.1.13,7]dec-2-yl]-3,3-dimethyl-4-([[5-(1H-1,2,4-triazol-1-yl)pyridin-2-yl]oxy]methyl)pyrrolidin-2-one [Homo sapiens, Mus musculus]; 1-[1-[(3,4-dimethylphenyl)carbonyl]piperidin-4-yl]-1,3-dihydro-2H-benzimidazol-2-one [Homo sapiens, Mus musculus]; 1-[1-[(3-methoxyphenyl)carbonyl]piperidin-4-yl]-1,3-dihydro-2H-benzimidazol-2-one [Homo sapiens, Mus musculus]; 2,4-dichloro-N-[4-[(4aR,8aS)-octahydroquinolin-1(2H)-ylcarbonyl]naphthalen-1-yl]benzamide [Homo sapiens, Mus musculus]; 2,4-dichloro-N-[4-[(4aR,8aS)-octahydroquinolin-1(2H)-ylcarbonyl]phenyl]benzamide [Homo sapiens, Mus musculus]; 2,6-dichloro-4-[(5,7,7-trimethyl-2-azabicyclo[3.2.1]oct-2-yl)carbonyl]aniline [Homo sapiens, Mus musculus]; 2-(2-chloro-4-fluorophenoxy)-2-methyl-N-[(1R,2R,7S)-5-(methylsulfonyl)tricyclo[3.3.1.13,7]dec-2-yl]propanamide [Homo sapiens, Mus musculus]; 2-(2-chloro-4-fluorophenoxy)-2-methyl-N-[(1R,2R,7S)-5-sulfamoyltricyclo[3.3.1.13,7]dec-2-yl]propanamide [Homo sapiens, Mus musculus]; 2-(2-[[(3-chloro-2-methylphenyl)sulfonyl]amino]-1,3-thiazol-4-yl)-N,N-diethylacetamide [Homo sapiens, Mus musculus]; 2-(4-chlorophenoxy)-N-[(1R,2R,7S)-5-(hydroxycarbamimidoyl)tricyclo[3.3.1.13,7]dec-2-yl]-2-methylpropanamide [Homo sapiens, Mus musculus]; 2-(cycloheptylamino)-5-methyl-5-(1-methylethyl)-1,3-thiazol-4(5H)-one [Homo sapiens, Mus musculus]; 2-[[(1S)-1-(2-fluorophenyl)ethyl]amino]-5-methyl-5-(trifluoromethyl)-1,3-thiazol-4(5H)-one [Homo sapiens, Mus musculus]; 3-(4-fluorophenyl)-5-(4-[4-methyl-5-[2-(trifluoromethyl)phenyl]-4H-1,2,4-triazol-3-yl]bicyclo[2.2.2]oct-1-yl)-1,2,4-oxadiazole [Homo sapiens, Mus musculus]; 3-(4-pentylbicyclo[2.2.2]oct-1-yl)-5,6,7,8,9,10-hexahydro[1,2,4]triazolo[4,3-a]azocine [Homo sapiens, Mus musculus]; 3-benzyl-1-cyclohexylpyrrolidin-2-one [Homo sapiens, Mus musculus]; 3-chloro-2-methyl-N-[4-[2-(4-methylpiperazin-1-yl)-2-oxoethyl]-1,3-thiazol-2-yl]benzenesulfonamide [Homo sapiens, Mus musculus]; 3-[(1R,3R,4R,7S)-4-[[2-(4-chlorophenoxy)-2-methylpropanoyl]amino]tricyclo[3.3.1.13,7]dec-1-yl]propanoic acid [Homo sapiens, Mus musculus]; 3-[(1R,5S)-tricyclo[3.3.1.13,7]dec-2-yl]-6,7,8,9-tetrahydro-5H-[1,2,4]triazolo[4,3-a]azepine [Homo sapiens, Mus musculus]; 3-[(3R,5R)-tricyclo[3.3.1.13,7]dec-1-yl]-6,7,8,9-tetrahydro-5H-[1,2,4]triazolo[4,3-a]azepine [Homo sapiens, Mus musculus]; 3-[4-(3-methyl-1,2,4-oxadiazol-5-yl)bicyclo[2.2.2]oct-1-yl]-5,6,7,8,9,10-hexahydro[1,2,4]triazolo[4,3-a]azocine [Homo sapiens, Mus musculus]; 3-[4-[3-(4-chlorophenyl)-1,2,4-oxadiazol-5-yl]bicyclo[2.2.2]oct-1-yl]-5,6,7,8,9,10-hexahydro[1,2,4]triazolo[4,3-a]azocine [Homo sapiens, Mus musculus]; 3-[4-[3-(cyclopropylmethyl)-1,2,4-oxadiazol-5-yl]bicyclo[2.2.2]oct-1-yl]-5,6,7,8,9,10-hexahydro[1,2,4]triazolo[4,3-a]azocine [Homo sapiens, Mus musculus]; 4-fluoro-N-[4-[(4aR,8aS)-octahydroquinolin-1(2H)-ylcarbonyl]phenyl]benzamide [Homo sapiens, Mus musculus]; 4-methyl-3-(4-pentylbicyclo[2.2.2]oct-1-yl)-5-[2-(trifluoromethyl)phenyl]-4H-1,2,4-triazole [Homo sapiens, Mus musculus]; 4-methyl-3-phenyl-5-[(3R,5R)-tricyclo[3.3.1.13,7]dec-1-yl]-4H-1,2,4-triazole [Homo sapiens, Mus musculus]; 4-[([[(1S,3R,4R,7S)-4-[[2-(4-chlorophenoxy)-2-methylpropanoyl]amino]tricyclo[3.3.1.13,7]dec-1-yl]carbonyl]amino)methyl]benzoic acid [Homo sapiens, Mus musculus]
Inhibitors (-): 4-[[2-(4-chlorophenoxy)-2-methylpropanoyl]amino]bicyclo[2.2.2]octane-1-carboxamide [Homo sapiens, Mus musculus]; 5,5-diethyl-2-([(1S)-1-[2-(trifluoromethyl)phenyl]ethyl]amino)-1,3-thiazol-4(5H)-one [Homo sapiens, Mus musculus]; 5-methyl-5-(1-methylethyl)-2-([(1S)-1-[2-(trifluoromethyl)phenyl]ethyl]amino)-1,3-thiazol-4(5H)-one [Homo sapiens, Mus musculus]; 6-[(1-[(1R,2R,7S)-5-[(aminooxy)methyl]tricyclo[3.3.1.13,7]dec-2-yl]-4,4-dimethyl-5-oxopyrrolidin-3-yl)methoxy]pyridine-3-carbonitrile [Homo sapiens, Mus musculus]; 6-[(1-[(3s,9s)-3-[(aminooxy)methyl]bicyclo[3.3.1]non-9-yl]-4,4-dimethyl-5-oxopyrrolidin-3-yl)methoxy]pyridine-3-carbonitrile [Homo sapiens, Mus musculus]; 8-benzyl-2-([(1S)-1-[2-(trifluoromethyl)phenyl]ethyl]amino)-1-thia-3,8-diazaspiro[4.5]dec-2-en-4-one [Homo sapiens, Mus musculus]; methyl 4-(5,6,7,8,9,10-hexahydro[1,2,4]triazolo[4,3-a]azocin-3-yl)bicyclo[2.2.2]octane-1-carboxylate [Homo sapiens, Mus musculus]; N-(4-biphenyl-4-yl-1,3-oxazol-2-yl)benzenesulfonamide [Homo sapiens, Mus musculus]; N-[(1R,2R,7S)-5-hydroxytricyclo[3.3.1.13,7]dec-2-yl]-2-[4-[5-(trifluoromethyl)pyridin-2-yl]piperazin-1-yl]acetamide [Homo sapiens, Mus musculus]; N-[(1R,2R,7S)-5-hydroxytricyclo[3.3.1.13,7]dec-2-yl]-2-[4-[5-(trifluoromethyl)pyridin-2-yl]piperazin-1-yl]propanamide [Homo sapiens, Mus musculus]; N-[(1S,2R,3R,5S,7R)-1,5-dihydroxytricyclo[3.3.1.13,7]dec-2-yl]-2-methyl-2-[4-[5-(trifluoromethyl)pyridin-2-yl]piperazin-1-yl]propanamide [Homo sapiens, Mus musculus]; N-[(1S,2R,3R,5S,7R)-1,5-dihydroxytricyclo[3.3.1.13,7]dec-2-yl]-2-[4-[5-(trifluoromethyl)pyridin-2-yl]piperazin-1-yl]propanamide [Homo sapiens, Mus musculus]; N-[3-hydroxy-4-(piperidin-1-ylcarbonyl)phenyl]-3,4,5-trimethoxybenzamide [Homo sapiens, Mus musculus]
Localisation: microsome [Mus musculus, Homo sapiens]
Source tissue: liver [Mus musculus, Homo sapiens]